Tricyclazole: biotransformation pathway (enviPath, EAWAG-SOIL)

Among the four soils studied under laboratory conditions, only one was accepted by the RMS to study the route and rate of degradation in soil of tricyclazole. Indeed, because of the poor mass balances, which may be due to a poor quality of the extraction method (SWE: subcritical water extraction), three soils out of four were not accepted (US loam, US clay loam and Italian loam). According to the results for the aerobic Italian sandy loam soil, tricyclazole degrades slowly (from 97.6% of AR at 0 DAT to 88.7% of AR at 120 DAT). A non-transient minor metabolite not characterized reached 8.4% of AR at 14 DAT. Mineralisation and NER of tricyclazole are low (maximum of 1.9% of AR at 120 DAT). The Italian sandy loam soil was also studied under laboratory anaerobic conditions. Tricyclazole degrades from 91.2% at 0 DAT to 70% at 120 DAT for the whole system. Low amount of 14CO2 and NER were analysed (respectively maximum of 0.1% and 4.7% of AR). In an indicative photodegradation study conducted at very high dose compared to the intended uses, tricyclazole is very slowly degraded.